Relations of Homo sapiens IRF1 in Comparative Toxicogenomics Database, through Pathway Commons
Pathway Commons computed the links between genes from records about chemicals. Many just mean that two genes share a chemical or a treatment in the cited papers.

IRF1 controls expression of CASP1; TNFSF10; VCAM1; XAF1 [PMID 16530516]; YAP1 [PMID 31351048].
IRF1 has its expression controlled by AGT; CAT [PMID 12902192]; FYN; HDAC4; IFNB1 [PMID 18322232]; IFNG [PMID 16636311, 19269302, 31596606]; INS [PMID 31596606]; JAK1 [PMID 18322232]; STAT1 [PMID 8608597, 8608598, 9336467, 10820245, 14670297, 17606919]; TGFB1 [PMID 30165855]; TNF.
IRF1 has its state changed by ALDH1A1 [PMID 16530516, 27793605]; ALDH1A2 [PMID 10862743, 12547725, 16166285, 16368932, 16530516, 16818722 and 4 more]; ALDH1A3 [PMID 16207763, 16530516, 16836633, 17473173, 17526768, 18831967 and 1 more]; CYP26A1 [PMID 16530516, 18059332]; CYP26B1 [PMID 16530516, 29379198]; HCAR2 [PMID 16386710, 16530516]; HCAR3 [PMID 16386710, 16530516]; HMOX1 [PMID 16530516, 21660147]; PPARG [PMID 16530516]; PTGDS [PMID 16386710, 16530516]; PTGS1 [PMID 16386710, 16530516]; RDH10 [PMID 16530516, 16982809]; SDR16C5 [PMID 16530516, 27793605].
IRF1 is affected by (+)-taxifolin [PMID 12044887]; (-)-demecolcine [PMID 23649840]; (S)-colchicine [PMID 28086195]; 1,4-benzoquinone [PMID 31248982]; 1-chloro-2,4-dinitrobenzene [PMID 20146380]; 1-nitropyrene [PMID 21540303]; 17beta-estradiol [PMID 30165855, 31614463]; 2,3,7,8-tetrachlorodibenzodioxine [PMID 14761676, 15667827, 16611356, 19684285, 19933214, 20106945 and 4 more]; 2-bromohexadecanoic acid [PMID 30076181]; 2-palmitoylglycerol [PMID 37199045]; 3,3',5-triiodo-L-thyronine [PMID 14761676]; 3-isobutyl-1-methyl-7H-xanthine [PMID 31596606]; 4-(N-nitrosomethylamino)-1-(3-pyridyl)butan-1-one [PMID 16582591]; 4-\{[(5,5,8,8-tetramethyl-5,6,7,8-tetrahydronaphthalen-2-yl)carbonyl]amino\}benzoic acid [PMID 16085646, 16636311]; 4-hydroxyphenyl retinamide [PMID 15958647, 28973697]; 5-aza-2'-deoxycytidine [PMID 17785578]; 9-cis-retinoic acid [PMID 16085646, 16636311, 17229644]; Arsenic [PMID 27838757]; Arsenic Trioxide [PMID 14668793, 16914093, 20458559, 20953137, 22521957]; BKM120 [PMID 36139627]; CGP 52608 [PMID 28238834]; CH-223191 [PMID 29704546]; Delta(9)-tetrahydrocannabinol [PMID 32103029]; Mecamylamine [PMID 16582591]; N'-Nitrosonornicotine [PMID 16582591].
IRF1 is affected by N(alpha)-methyl-L-tryptophan [PMID 22595364, 31054353]; N,N,N',N'-tetrakis(2-pyridylmethyl)ethylenediamine [PMID 12756304]; N-acetyl-L-cysteine [PMID 12902192, 20525893]; Ro 41-5253 [PMID 16085646, 16636311]; Rosiglitazone [PMID 31596606]; S-(1,2-dichlorovinyl)-L-cysteine [PMID 35811015]; SR 144528 [PMID 28624443]; Silver [PMID 22342292]; Thioctic Acid [PMID 24975507]; Vanadium [PMID 19000753]; Vincristine [PMID 23649840]; Zinc deficiency [PMID 18593933, 28086195]; acetylsalicylic acid [PMID 15928584]; actinomycin D [PMID 16085646, 16636311]; all-trans-retinoic acid [PMID 15498508, 16085646, 16166294, 16530516, 16636311, 17218384 and 4 more]; amantadine [PMID 15918519]; amiodarone [PMID 19774075]; antimycin A [PMID 33512557]; aristolochic acid A [PMID 33212167]; arsenite(3-) [PMID 23974009]; benzene [PMID 33064461]; benzo[a]pyrene [PMID 20064835, 20624995, 23735875, 27901495]; beta-naphthoflavone [PMID 32858204]; bisphenol A [PMID 25912373, 31601247]; butenafine.
IRF1 is affected by cadmium selenide [PMID 22342292]; calcitriol [PMID 16002434]; caryophyllene [PMID 28624443]; chromium(6+) [PMID 12902192, 19994902]; cisplatin [PMID 26546572, 27392435]; cyclosporin A [PMID 20106945]; cytochalasin D [PMID 28086195]; dacarbazine [PMID 17973783]; dexamethasone [PMID 31596606]; dimethyl fumarate [PMID 30021835]; divanadium pentaoxide [PMID 17459161, 18322232]; ethanol [PMID 29432896]; ethyl methanesulfonate [PMID 23649840]; formaldehyde [PMID 23649840]; fullerene [PMID 22342292]; fulvestrant [PMID 31601247]; geraniol [PMID 27683099]; isotretinoin [PMID 17973783]; leflunomide [PMID 28988120]; lipopolysaccharide [PMID 10975854, 11739238, 12057914, 20737476, 25890327, 26582142 and 1 more]; methotrexate [PMID 21678067]; methyl methanesulfonate [PMID 23649840]; methylarsonous acid [PMID 22108045, 25177542]; mono(2-ethylhexyl) phthalate [PMID 31351048]; nickel atom [PMID 25583101].
IRF1 is affected by nickel sulfate [PMID 20525893]; paraquat [PMID 34097952]; perfluorononanoic acid [PMID 32588087]; phenobarbital [PMID 19159669]; polycyclic arene [PMID 10706243]; ponatinib [PMID 19878872]; puromycin [PMID 20525893]; pyrrolidine dithiocarbamate [PMID 11739238]; ruxolitinib [PMID 28365849]; silicon dioxide [PMID 23806026, 25351596]; simvastatin [PMID 19886038]; sotorasib [PMID 36139627]; sunitinib [PMID 31533062]; tamibarotene [PMID 15498508, 17229644]; tebufenpyrad [PMID 33512557]; temozolomide [PMID 31758290]; thifluzamide [PMID 33512557]; titanium dioxide [PMID 22342292]; trametinib [PMID 36139627]; trichostatin A [PMID 28542535]; triclosan [PMID 30510588]; troglitazone [PMID 19140230]; tunicamycin [PMID 29453283]; ursodeoxycholic acid [PMID 15918519]; valproic acid [PMID 25979313].
IRF1 is affected by valsartan [PMID 12846741]; vincaleukoblastine [PMID 28086195].
IRF1 is in a complex with RORA; XAF1.